Organism: Chlorobium limicola (strain DSM 245 / NBRC 103803 / 6330)

Sub-pathway: CTP from UDP
Step 2 of 2: CTP synthase, gene pyrG (Clim_0105), UniProt B3EE77, EC 6.3.4.2
  UTP + L-glutamine + ATP + H2O = CTP + L-glutamate + ADP + phosphate + 2 H(+) [RHEA:26426]
  L-glutamine + H2O = L-glutamate + NH4(+) [RHEA:15889]
  UTP + NH4(+) + ATP = CTP + ADP + phosphate + 2 H(+) [RHEA:16597]
  Regulation: Allosterically activated by GTP, when glutamine is the substrate; GTP has no effect on the reaction when ammonia is the substrate. The allosteric effector GTP functions by stabilizing the protein conformation that binds the tetrahedral intermediate(s) formed during glutamine hydrolysis. Inhibited by the product CTP, via allosteric rather than competitive inhibition.
  Function: Catalyzes the ATP-dependent amination of UTP to CTP with either L-glutamine or ammonia as the source of nitrogen. Regulates intracellular CTP levels through interactions with the four ribonucleotide triphosphates.
  Evidence for the pathway: by sequence model

Pathway: CTP biosynthesis via de novo pathway (pyrimidine metabolism) in Chlorobium limicola (strain DSM 245 / NBRC 103803 / 6330).
